A drug

## Properties
Formula: C20H16ClN5O2
Exact mass: 393.0993
Mol weight: 393.82

## Efficacy
Antineoplastic, Selective androgen receptor modulator (SARM)

## Targets
NR3C4 (AR)

## Pathways of the targets
Pathways in cancer (hsa05200)

This drug is Vosilasarm (USAN/INN).
KEGG drug D13046

## Classification
Target-based classification of drugs > Nuclear receptors > Estrogen like receptors > 3-Ketosteroid receptor > NR3C4 (AR)

## Comment
Treatment of estrogen receptor and androgen receptor-positive breast cancer
Nonsteroidal

## Cross-references
CAS: 1182367-47-0
PubChem: 505917319
